Operon: dps
Organism: Escherichia coli K-12 MG1655
Source: RegulonDB 14.5
Location: 848408-848911, reverse strand
Promoter sequences: the transcription start is the capital letter

Genes in order:
1. dps (b0812): DNA protection during starvation protein

Transcription units:
- dps, from promoter dpsp2 (sigma38), start -39 from dps, sequence attagtgtgataggaacagccagaatagcggaacacatagccggtgctatacttaatctcGttaattactgggacataaca; activated by OxyR, IHF, ppGpp; repressed by MntR, H-NS, Fis. Unrated evidence, PMID 1340475, 7984106, 21239586, 17906139, 31992590, 24474781, 18452510.
- dps, from promoter dpsp (sigma70), start -39 from dps, sequence attagtgtgataggaacagccagaatagcggaacacatagccggtgctatacttaatctcGttaattactgggacataaca; activated by OxyR, IHF, ppGpp; repressed by MntR, Fis, H-NS. Unrated evidence, PMID 1340475, 7984106, 17906139, 18452510, 21239586, 31992590.
